Phosphorylation of YY1 by CK2 (CSNK2A1) protects YY1 from CASP7-mediated degradation during apoptosis (Human)
GO-CAM causal activity model. Organism: Homo sapiens.

Activities:
1. protein serine/threonine kinase activity, enabled by CSNK2A1 [direct assay: PMID 22184066]
   input: YY1 [PMID 22184066]
   occurs in: nucleus [PMID 21282530]
   part of: protein stabilization [PMID 22184066]
   directly negatively regulates (-) step 2 (CASP7 cysteine-type endopeptidase activity) [direct assay: PMID 22184066]
2. cysteine-type endopeptidase activity, enabled by CASP7 [direct assay: PMID 22184066]
   input: YY1 [PMID 22184066]
   occurs in: nucleus [PMID 16374543]
   part of: protein catabolic process (part of execution phase of apoptosis) [PMID 22184066]
   directly negatively regulates (-) step 3 (YY1 DNA-binding transcription factor activity, RNA polymerase II-specific) [direct assay: PMID 22184066]
3. DNA-binding transcription factor activity, RNA polymerase II-specific, enabled by YY1 [direct assay: PMID 15329343]
   occurs in: nucleus [PMID 18026119]
   part of: regulation of transcription by RNA polymerase II [PMID 15329343]

Gene products: CASP7, CSNK2A1, YY1